Biphasic activation of ERK and MSK1 in response to DNA damage regulates survival and apoptosis
EGF receptor and PKCδ kinase activate DNA damage–induced pro-survival and pro-apoptotic signaling via biphasic activation of ERK and MSK1 kinases. Angela M. Ohm, et al. J Biol Chem. 2019 Mar 22;294(12):4488-4497. PMC6433046, Figure 6

Biphasic activation of ERK and MSK1 in response to DNA damage regulates survival and apoptosis. Our study defines a common ERK→MSK1 pathway that, when activated by EGFR in response to DNA damage, drives cell survival but when activated by nuclear PKCδ drives apoptosis.

Automatic matches of the figure's words to Homo sapiens gene names (unchecked): EGFR, MAPK3, MAPK1, RPS6KA5, RPS6KA4
